C5AR1: innate immunity interactions
Curated in InnateDB. Organism: Homo sapiens.

C5 (C5a) physically associates with C5AR1 (physical association). competition binding, epithelial cell, embryonic kidney cell line, PMID 19100624
C5 (C5a) physically associates with C5AR1 (physical association). competition binding, precursor B cell, PMID 12899627